A glycan

Properties
Mass: 2862.6 (Asn)
Composition: (Gal)3 (GlcNAc)5 (Man)3 (Neu5Ac)3 (Asn)1

The glycan described above: (Gal)3 (GlcNAc)5 (Man)3 (Neu5Ac)3 (Asn)1
KEGG glycan G10791

Cross-references
CCSD
GlyTouCan: G41953RN
JCGGDB: JCGG-STR021442
